a 1-O-alkyl-sn-glycero-3-phosphate + H2O = a 1-O-alkyl-sn-glycerol + phosphate
Rhea reaction RHEA:39915

Left side:
- a 1-O-alkyl-sn-glycero-3-phosphate [1-alkyl-sn-glycerol 3-phosphate(2−)]: CHEBI:58014; formula C3H6O6PR, charge -2; SMILES [1*]OC[C@@H](O)COP(=O)([O-])[O-]
- H2O [water]: CHEBI:15377; formula H2O, charge 0; SMILES O
Right side:
- a 1-O-alkyl-sn-glycerol [1-O-alkyl-sn-glycerol]: CHEBI:15850; formula C3H7O3R, charge 0; SMILES *OC[C@@H](O)CO
- phosphate [hydrogenphosphate]: CHEBI:43474; formula HO4P, charge -2; SMILES O=P([O-])([O-])O
Reaction SMILES (left to right): [1*]OC[C@@H](O)COP(=O)([O-])[O-].[H]O[H]>>*OC[C@@H](O)CO.O=P([O-])([O-])O
Status: approved, chemically balanced.

Literature: PMID:4855486
